Kinetic measurements of one enzymatic reaction
Pleurotus eryngii: aryl-alcohol oxidase (EC 1.1.3.7).
  - forward direction; rate law Michaelis-Menten; recombinant; pH 6, 24 °C; kcat/Km(Veratryl alcohol) 2.1e+05 ± 5000 M^-1 s^-1, Km(Veratryl alcohol) 0.00054 ± 1.7e-05 M, kcat 114 ± 1 s^-1, concentration(Veratryl alcohol) 0 to 0.008 M
  - forward direction; rate law Competitive inhibition; recombinant; pH 6, 24 °C; Ki(Chavicol) 0.00011 ± 2e-05 M
  - forward direction; rate law Competitive inhibition; recombinant; pH 6, 24 °C; Ki(Toluene) 0.00075 ± 5e-05 M
  - forward direction; rate law Competitive inhibition; recombinant; pH 6, 24 °C; Ki(Benzylmetyhl ether) 0.00135 ± 0.0008 M
  - forward direction; rate law Competitive inhibition; recombinant; pH 6, 24 °C; Ki(4-Methoxybenzoate) 8e-05 ± 2e-05 M
  - forward direction; rate law Uncompetitive inhibition; recombinant; pH 8, 24 °C; Ki(4-Methoxybenzylamine) 0.00025 ± 2e-05 M
Also curated for: Pleurotus eryngii EC 1.1.3.7 aryl-alcohol oxidase (PMID 15813702).

Reaction: O2 + Veratryl alcohol <-> H2O2 + Veratraldehyde (SABIO-RK)
MetaNetX Reaction: MNXR129580